Estradiol (part 31 of 36)
Homo sapiens, Comparative Toxicogenomics Database, MeSH D004958

- [Estradiol co-treated with Tetrachlorodibenzodioxin] results in increased expression of TNFSF10 mRNA (PMID 19619570)
- [Estradiol co-treated with Tetrachlorodibenzodioxin] results in decreased expression of TNIK mRNA (PMID 19619570)
- [Estradiol co-treated with Tetrachlorodibenzodioxin] results in increased expression of TNS3 mRNA (PMID 19619570)
- [Raloxifene Hydrochloride co-treated with Estradiol] results in increased expression of TNS3 mRNA (PMID 21185374)
- [Estradiol co-treated with Progesterone] results in increased expression of TOB2 mRNA (PMID 21453500)
- [Estradiol results in increased expression of TOP2A mRNA] which results in increased susceptibility to Cisplatin (PMID 28323900)
- [Estradiol results in increased expression of TOP2A mRNA] which results in increased susceptibility to Doxorubicin (PMID 28323900)
- [Estradiol co-treated with Progesterone] results in decreased expression of TOX3 mRNA (PMID 20660070)
- [Estradiol co-treated with Tetrachlorodibenzodioxin] results in increased expression of TOX3 mRNA (PMID 19619570)
- Estradiol affects the localization of and results in decreased activity of TP53 protein (PMID 15870704)
- [Estradiol co-treated with Medroxyprogesterone Acetate co-treated with Bucladesine co-treated with Decitabine] results in increased expression of TP53 protein (PMID 22534328)
- [Estradiol co-treated with Medroxyprogesterone Acetate co-treated with Bucladesine] results in increased expression of TP53 protein (PMID 22534328)
- Estradiol inhibits the reaction [Hydrogen Peroxide results in increased expression of TP53 mRNA] (PMID 36567042)
- Estradiol promotes the reaction [Benzo(a)pyrene affects the localization of and results in increased expression of TP53 protein] (PMID 24954032)
- Estradiol promotes the reaction [dibenzo(a,l)pyrene affects the localization of and results in increased expression of TP53 protein] (PMID 24954032)
- Estradiol results in increased expression of and results in increased activity of and affects the localization of TP53 protein (PMID 16053526)
- Fulvestrant inhibits the reaction [Estradiol affects the localization of TP53 protein] (PMID 15870704)
- [Hexachlorocyclohexane co-treated with Estradiol] results in increased expression of TP53 protein (PMID 18174961)
- ICI 164384 inhibits the reaction [Estradiol results in increased expression of TP53 protein] (PMID 31681507)
- Okadaic Acid affects the reaction [Estradiol promotes the reaction [Benzo(a)pyrene affects the localization of TP53 protein]] (PMID 24954032)
- [Parathion co-treated with Estradiol] results in increased expression of TP53 protein mutant form (PMID 17622325)
- Tamoxifen inhibits the reaction [Estradiol results in increased expression of TP53 protein] (PMID 31681507)
- [Raloxifene Hydrochloride co-treated with Estradiol] results in increased expression of TP53INP1 mRNA (PMID 21185374)
- [Estradiol co-treated with Tetrachlorodibenzodioxin] results in decreased expression of TP63 mRNA (PMID 19619570)
- [Estradiol co-treated with Progesterone] results in increased expression of TPD52L1 mRNA (PMID 20660070)
- [Estradiol co-treated with Tetrachlorodibenzodioxin] results in decreased expression of TPD52L1 mRNA (PMID 19619570)
- [Estradiol co-treated with Bucladesine co-treated with Medroxyprogesterone Acetate] results in increased expression of TPI1 mRNA (PMID 20823114)
- [Estradiol co-treated with Tetrachlorodibenzodioxin] results in increased expression of TPK1 mRNA (PMID 19619570)
- [Parathion co-treated with Estradiol] results in decreased expression of TPMT mRNA (PMID 17982697)
- [Estradiol co-treated with Bucladesine co-treated with Medroxyprogesterone Acetate] results in decreased expression of TPSG1 mRNA (PMID 20823114)
- [Estradiol co-treated with Norethindrone Acetate] results in increased expression of TPST1 mRNA (PMID 22217510)
- [Estradiol co-treated with Tetrachlorodibenzodioxin] results in increased expression of TRAM2 mRNA (PMID 19619570)
- [Estradiol co-treated with Norethindrone Acetate] results in decreased expression of TRAV17 mRNA (PMID 22217510)
- [Estradiol co-treated with Norethindrone Acetate] results in decreased expression of TRAV21 mRNA (PMID 22217510)
- [Estradiol co-treated with Norethindrone Acetate] results in decreased expression of TRAV23DV6 mRNA (PMID 22217510)
- [Estradiol co-treated with Norethindrone Acetate] results in decreased expression of TRAV26-2 mRNA (PMID 22217510)
- [Estradiol co-treated with Norethindrone Acetate] results in decreased expression of TRAV8-6 mRNA (PMID 22217510)
- [Estradiol co-treated with Progesterone] results in decreased expression of TRBC1 mRNA (PMID 20660070)
- [Estradiol co-treated with Norethindrone Acetate] results in increased expression of TREML3P mRNA (PMID 22217510)
- [Estradiol co-treated with Progesterone] results in decreased expression of TRERF1 mRNA (PMID 20660070)
- [Estradiol co-treated with Tetrachlorodibenzodioxin] results in increased expression of TRGC1 mRNA (PMID 19619570)
- [Estradiol co-treated with Tetrachlorodibenzodioxin] results in increased expression of TRGC2 mRNA (PMID 19619570)
- [Estradiol co-treated with Progesterone] results in decreased expression of TRIB2 mRNA (PMID 20660070)
- [Progesterone co-treated with Estradiol] results in decreased expression of TRIB2 mRNA (PMID 17404688)
- [Estradiol co-treated with Tetrachlorodibenzodioxin] results in increased expression of TRIM14 mRNA (PMID 19619570)
- afimoxifene inhibits the reaction [Estradiol results in increased expression of TRIM25 mRNA] (PMID 19148513)
- afimoxifene inhibits the reaction [Estradiol results in increased expression of TRIM25 protein] (PMID 19148513)
- Raloxifene Hydrochloride inhibits the reaction [Estradiol results in increased expression of TRIM25 mRNA] (PMID 19148513)
- Raloxifene Hydrochloride inhibits the reaction [Estradiol results in increased expression of TRIM25 protein] (PMID 19148513)
- [Parathion co-treated with Estradiol] results in increased expression of TRIO protein (PMID 17622325)
- [Estradiol co-treated with Progesterone] results in decreased expression of TRPC6 mRNA (PMID 20660070)
- [Estradiol co-treated with Progesterone] results in increased expression of TSC22D3 mRNA (PMID 20660070)
- Estradiol inhibits the reaction [Dexamethasone results in increased expression of TSC22D3 mRNA] (PMID 23183181, 25136773)
- Estradiol inhibits the reaction [Dexamethasone results in increased expression of TSC22D3 protein] (PMID 23183181)
- Fulvestrant inhibits the reaction [Estradiol inhibits the reaction [Dexamethasone results in increased expression of TSC22D3 mRNA]] (PMID 23183181)
- Fulvestrant inhibits the reaction [Estradiol inhibits the reaction [Dexamethasone results in increased expression of TSC22D3 protein]] (PMID 23183181)
- [Progesterone co-treated with Estradiol] results in increased expression of TSC22D3 mRNA (PMID 17404688)
- [Estradiol co-treated with Norethindrone Acetate] results in increased expression of TSEN34 mRNA (PMID 22217510)
- Estradiol inhibits the reaction [[TSHB protein results in increased activity of TSHR protein] which results in increased abundance of Cyclic AMP] (PMID 19766106)
- Estradiol promotes the reaction [Poly I-C results in increased expression of TSLP protein] (PMID 30017638)
- [Estradiol co-treated with Progesterone] results in decreased expression of TSPAN11 mRNA (PMID 20660070)
- [Estradiol co-treated with Progesterone] results in decreased expression of TSPAN12 mRNA (PMID 20660070)
- [Estradiol co-treated with Norethindrone Acetate] results in increased expression of TSPO mRNA (PMID 22217510)
- [Estradiol co-treated with Tetrachlorodibenzodioxin] results in increased expression of TTC12 mRNA (PMID 19619570)
- [Estradiol co-treated with Tetrachlorodibenzodioxin] results in decreased expression of TUBA4A mRNA (PMID 19619570)
- [Estradiol co-treated with Progesterone] results in increased expression of TUBB2A mRNA (PMID 20660070)
- [Estradiol co-treated with Progesterone] results in decreased expression of TUBB2B mRNA (PMID 20660070)
- Fulvestrant inhibits the reaction [Estradiol results in increased expression of TUBB3 mRNA] (PMID 19466750)
- Tamoxifen inhibits the reaction [Estradiol results in increased expression of TUBB3 mRNA] (PMID 19466750)
- [Arsenic co-treated with Estradiol] results in decreased expression of TWIST1 mRNA (PMID 33047385)
- [Progesterone co-treated with Estradiol] results in decreased expression of TWIST1 mRNA (PMID 17404688, 18692832)
- [Estradiol co-treated with Bucladesine co-treated with Medroxyprogesterone Acetate] results in increased expression of TXN mRNA (PMID 20823114)
- [Estradiol co-treated with Tetrachlorodibenzodioxin] results in decreased expression of TXNIP mRNA (PMID 19619570)
- Estradiol inhibits the reaction [amyloid beta-protein (1-42) results in increased expression of TXNIP mRNA] (PMID 34318539)
- Estradiol inhibits the reaction [amyloid beta-protein (1-42) results in increased expression of TXNIP protein] (PMID 34318539)
- 3,3'-diindolylmethane inhibits the reaction [Estradiol results in increased expression of TYMS mRNA] (PMID 11179685)
- Tetrachlorodibenzodioxin inhibits the reaction [Estradiol results in increased expression of TYMS mRNA] (PMID 11179685)
- [Estradiol co-treated with Progesterone] results in decreased expression of UBASH3B mRNA (PMID 20660070)
- 3,3'-diindolylmethane promotes the reaction [Estradiol results in increased expression of UBB mRNA] (PMID 11179685)
- Tetrachlorodibenzodioxin inhibits the reaction [Estradiol results in increased expression of UBB mRNA] (PMID 11179685)
- [Progesterone co-treated with Estradiol] results in decreased expression of UBD mRNA (PMID 17404688)
- [Estradiol co-treated with Bucladesine co-treated with Medroxyprogesterone Acetate] results in increased expression of UBE2D4 mRNA (PMID 20823114)
- [Estradiol co-treated with Norethindrone Acetate] results in increased expression of UBR2 mRNA (PMID 22217510)
- [Estradiol co-treated with Bucladesine co-treated with Medroxyprogesterone Acetate] results in decreased expression of UGCG mRNA (PMID 20823114)
- [Estradiol co-treated with Progesterone] results in decreased expression of UGCG mRNA (PMID 20660070)
- [Estradiol co-treated with Tetrachlorodibenzodioxin] results in increased expression of UGCG mRNA (PMID 19619570)
- [Estradiol co-treated with Tetrachlorodibenzodioxin] results in decreased expression of UGDH mRNA (PMID 19619570)
- [Cycloheximide co-treated with Estradiol] results in decreased expression of UGT1A1 mRNA (PMID 15072547)
- Estradiol promotes the reaction [UGT1A1 protein results in increased glucuronidation of Hymecromone] (PMID 15378558)
- Fusidic Acid inhibits the reaction [UGT1A1 protein results in increased glucuronidation of Estradiol] (PMID 27676153)
- shikonin inhibits the reaction [UGT1A1 protein results in increased glucuronidation of Estradiol] (PMID 31128210)
- UGT1A1 gene mutant form results in decreased glucuronidation of Estradiol analog (PMID 17898154)
- UGT1A1 protein results in increased glucuronidation of Estradiol (PMID 15117964, 15472229, 15593333)
- UGT1A1 protein results in increased glucuronidation of Estradiol analog (PMID 15472229, 17898154)
- [Warfarin binds to and results in decreased activity of UGT1A1 protein] which results in decreased glucuronidation of Estradiol (PMID 25393417)
- Warfarin inhibits the reaction [UGT1A1 protein results in increased glucuronidation of Estradiol] (PMID 25393417)
- UGT1A10 protein results in increased glucuronidation of Estradiol (PMID 15117964, 15472229)
- UGT1A10 protein results in increased glucuronidation of Estradiol analog (PMID 15472229)
- UGT1A3 protein results in increased glucuronidation of Estradiol (PMID 15117964, 15472229, 30776358)
- UGT1A3 protein results in increased glucuronidation of Estradiol analog (PMID 15472229)
- UGT1A7 protein results in increased glucuronidation of Estradiol (PMID 15117964)
- UGT1A8 protein results in increased glucuronidation of Estradiol (PMID 15117964, 15472229)
- UGT1A8 protein results in increased glucuronidation of Estradiol analog (PMID 15472229, 17898154)
- UGT1A9 protein results in increased glucuronidation of Estradiol (PMID 15472229)
- UGT1A9 protein results in increased glucuronidation of Estradiol analog (PMID 15472229)
- [Estradiol co-treated with Bucladesine co-treated with Medroxyprogesterone Acetate] results in decreased expression of UGT2B15 mRNA (PMID 20823114)
- [Estradiol co-treated with Tetrachlorodibenzodioxin] results in decreased expression of UGT2B15 mRNA (PMID 19619570)
- Estradiol promotes the reaction [UGT2B15 protein results in increased glucuronidation of Dihydrotestosterone] (PMID 16690804)
- Estradiol results in increased expression of and results in increased activity of UGT2B15 protein (PMID 16690804)
- Fulvestrant inhibits the reaction [Estradiol results in increased expression of UGT2B15 mRNA] (PMID 16690804)
- [Estradiol co-treated with Tetrachlorodibenzodioxin] results in decreased expression of UGT2B17 mRNA (PMID 19619570)
- UGT2B7 protein results in increased glucuronidation of Estradiol (PMID 15472229, 16051636)
- UGT2B7 protein results in increased glucuronidation of Estradiol analog (PMID 15472229, 17898154)
- [Estradiol co-treated with Norethindrone Acetate] results in decreased expression of UHMK1 mRNA (PMID 22217510)
- [Estradiol co-treated with Norethindrone Acetate] results in increased expression of UIMC1 mRNA (PMID 22217510)
- [Estradiol co-treated with Tetrachlorodibenzodioxin] results in increased expression of UPK1A mRNA (PMID 19619570)
- [Estradiol co-treated with Tetrachlorodibenzodioxin] results in increased expression of UPK2 mRNA (PMID 19619570)
- [Estradiol co-treated with Tetrachlorodibenzodioxin] results in increased expression of UPK3B mRNA (PMID 19619570)
- [Estradiol co-treated with Progesterone] results in decreased expression of UPP1 mRNA (PMID 20660070)
- [Estradiol co-treated with Bucladesine co-treated with Medroxyprogesterone Acetate] results in increased expression of USP12 mRNA (PMID 20823114)
- [Estradiol co-treated with Tetrachlorodibenzodioxin] results in increased expression of USP18 mRNA (PMID 19619570)
- [Estradiol co-treated with Progesterone] results in decreased expression of VASH1 mRNA (PMID 20660070)
- [Estradiol co-treated with Tetrachlorodibenzodioxin] results in decreased expression of VAV3 mRNA (PMID 19619570)
- [Progesterone co-treated with Estradiol] results in increased expression of VCAM1 mRNA (PMID 18692832)
- [Estradiol co-treated with Progesterone] results in decreased expression of VCAN mRNA (PMID 20660070)
- 2-(2-amino-3-methoxyphenyl)-4H-1-benzopyran-4-one inhibits the reaction [Estradiol results in increased expression of VDR mRNA] (PMID 15930183)
- 2-(2-amino-3-methoxyphenyl)-4H-1-benzopyran-4-one inhibits the reaction [Estradiol results in increased expression of VDR protein] (PMID 15930183)
- AG 1879 inhibits the reaction [Estradiol results in increased expression of VDR protein] (PMID 15930183)
- Fulvestrant inhibits the reaction [Estradiol results in increased expression of VDR protein] (PMID 17088408)
- methyl-beta-cyclodextrin inhibits the reaction [Estradiol results in increased expression of VDR protein] (PMID 15930183)
- pyrazolanthrone inhibits the reaction [Estradiol results in increased expression of VDR protein] (PMID 15930183)
- Suramin inhibits the reaction [Estradiol results in increased expression of VDR protein] (PMID 15930183)
- U 0126 inhibits the reaction [Estradiol results in increased expression of VDR protein] (PMID 17088408)
- 2-(2-amino-3-methoxyphenyl)-4H-1-benzopyran-4-one inhibits the reaction [Estradiol results in increased secretion of VEGFA protein] (PMID 18252963)
- 2,3-bis(3'-hydroxybenzyl)butane-1,4-diol inhibits the reaction [Estradiol results in increased secretion of VEGFA protein] (PMID 17289903)
- 2,3-bis(3'-hydroxybenzyl)butyrolactone inhibits the reaction [Estradiol results in increased secretion of VEGFA protein] (PMID 17289903)
- 2-(4-morpholinyl)-8-phenyl-4H-1-benzopyran-4-one inhibits the reaction [Estradiol results in increased secretion of VEGFA protein] (PMID 18252963)
- afimoxifene inhibits the reaction [Estradiol results in increased expression of VEGFA mRNA] (PMID 19148513)
- afimoxifene inhibits the reaction [Estradiol results in increased expression of VEGFA protein] (PMID 19148513)
- Estradiol promotes the reaction [Oxygen deficiency results in increased secretion of VEGFA protein] (PMID 30851587)
- Fulvestrant inhibits the reaction [Estradiol results in increased expression of VEGFA mRNA] (PMID 31646340)
- Fulvestrant inhibits the reaction [Estradiol results in increased secretion of VEGFA protein] (PMID 18252963)
- Raloxifene Hydrochloride inhibits the reaction [Estradiol results in increased expression of VEGFA mRNA] (PMID 19148513)
- Raloxifene Hydrochloride inhibits the reaction [Estradiol results in increased expression of VEGFA protein] (PMID 19148513)
- SB 203580 inhibits the reaction [Estradiol results in increased secretion of VEGFA protein] (PMID 18252963)
- Wortmannin inhibits the reaction [Estradiol results in increased secretion of VEGFA protein] (PMID 18252963)
- AG 1879 inhibits the reaction [Estradiol results in increased expression of VIM protein] (PMID 35044086)
- [Arsenic co-treated with Estradiol] results in decreased expression of VIM mRNA (PMID 33047385)
- [Azacitidine co-treated with Estradiol co-treated with Bucladesine co-treated with Medroxyprogesterone Acetate] results in increased expression of VIM protein (PMID 20823114)
- [Estradiol co-treated with Progesterone] results in decreased expression of VIM mRNA (PMID 20660070)
- Fulvestrant inhibits the reaction [Estradiol results in increased expression of VIM mRNA] (PMID 25690688)
- Fulvestrant inhibits the reaction [Estradiol results in increased expression of VIM protein] (PMID 25690688, 26407941)
- Genistein inhibits the reaction [Estradiol results in increased expression of VIM protein] (PMID 26407941)
- [Estradiol co-treated with Tetrachlorodibenzodioxin] results in increased expression of VIPR1 mRNA (PMID 19619570)
- [Estradiol co-treated with Norethindrone Acetate] results in increased expression of VNN1 mRNA (PMID 22217510)
- [Estradiol co-treated with Progesterone] results in decreased expression of VNN1 mRNA (PMID 20660070)
- [Estradiol co-treated with Bucladesine co-treated with Medroxyprogesterone Acetate] results in increased expression of VPS39 mRNA (PMID 20823114)
- [Progesterone co-treated with Estradiol] results in decreased expression of VSTM4 mRNA (PMID 17404688)
- [Estradiol co-treated with Tetrachlorodibenzodioxin] results in increased expression of VTCN1 mRNA (PMID 19619570)
- [Progesterone co-treated with Estradiol] results in increased expression of VTN mRNA (PMID 20226447)
- [Progesterone co-treated with Estradiol] results in increased expression of VWF mRNA (PMID 18692832)
- [Progesterone co-treated with Estradiol] results in increased expression of WAS mRNA (PMID 18692832)
- [Estradiol co-treated with Progesterone] results in increased expression of WASHC2A mRNA (PMID 20660070)
- [Estradiol co-treated with Progesterone] results in increased expression of WDR4 mRNA (PMID 21453500)
- [Estradiol co-treated with Progesterone] results in decreased expression of WDR72 mRNA (PMID 20660070)
- [Estradiol co-treated with Progesterone] results in decreased expression of WFDC2 mRNA (PMID 20660070)
- [Estradiol co-treated with Norethindrone Acetate] results in increased expression of WIPI1 mRNA (PMID 22217510)
- [Estradiol co-treated with Progesterone] results in decreased expression of WLS mRNA (PMID 20660070)
- [Estradiol co-treated with Progesterone] results in decreased expression of WNT16 mRNA (PMID 20660070)
- [Progesterone co-treated with 8-Bromo Cyclic Adenosine Monophosphate co-treated with Estradiol] results in increased expression of WNT4 mRNA (PMID 23275455)
- [Estradiol co-treated with Bucladesine co-treated with Medroxyprogesterone Acetate] results in increased expression of WNT5A mRNA (PMID 20823114)
- [Estradiol co-treated with Progesterone] results in decreased expression of WNT5A mRNA (PMID 20660070)
- [Estradiol co-treated with Tetrachlorodibenzodioxin] results in increased expression of WNT5A mRNA (PMID 19619570)
- Fulvestrant inhibits the reaction [Estradiol results in decreased expression of WNT5A mRNA] (PMID 31646340)
- [Estradiol co-treated with Progesterone] results in decreased expression of WNT5B mRNA (PMID 20660070)
- Fulvestrant inhibits the reaction [Estradiol results in decreased expression of WNT7A mRNA] (PMID 16534752)
- [Estradiol co-treated with Tetrachlorodibenzodioxin] results in increased expression of WSB1 mRNA (PMID 19619570)
- WT1 protein results in decreased susceptibility to Estradiol (PMID 20204298)
- [Estradiol co-treated with Bucladesine co-treated with Medroxyprogesterone Acetate] results in increased expression of WWTR1 mRNA (PMID 20823114)
- (+)-JQ1 compound inhibits the reaction [Estradiol results in increased expression of XBP1 mRNA] (PMID 25721606)
- [Progesterone co-treated with Estradiol] results in decreased expression of XCL1 mRNA (PMID 17404688)
- [Progesterone co-treated with Estradiol] results in decreased expression of XCL2 mRNA (PMID 17404688)
- [Estradiol co-treated with Progesterone] results in increased expression of XDH mRNA (PMID 20660070)
- Decitabine inhibits the reaction [Estradiol results in decreased expression of XPC mRNA] (PMID 22082530)
- 3,3'-diindolylmethane inhibits the reaction [Estradiol results in increased expression of XRCC6 mRNA] (PMID 11179685)
- Tetrachlorodibenzodioxin inhibits the reaction [Estradiol results in increased expression of XRCC6 mRNA] (PMID 11179685)
- [Estradiol co-treated with Norethindrone Acetate] results in increased expression of XRN2 mRNA (PMID 22217510)
- [Progesterone co-treated with Estradiol] results in decreased expression of ZBED2 mRNA (PMID 17404688)
- [Estradiol co-treated with Tetrachlorodibenzodioxin] results in decreased expression of ZBTB10 mRNA (PMID 19619570)
- [Progesterone co-treated with Estradiol] results in increased expression of ZBTB16 mRNA (PMID 17404688)
- [Estradiol co-treated with Bucladesine co-treated with Medroxyprogesterone Acetate] results in increased expression of ZBTB45 mRNA (PMID 20823114)
- [Progesterone co-treated with Estradiol] results in decreased expression of ZCCHC14 mRNA (PMID 17404688)
- [Estradiol co-treated with Progesterone] results in decreased expression of ZCCHC18 mRNA (PMID 20660070)
- [Dexamethasone co-treated with Estradiol] results in increased expression of ZFP36L1 mRNA (PMID 19146866)
- [Medroxyprogesterone Acetate co-treated with Estradiol] results in increased expression of ZFP36L1 mRNA (PMID 19146866)
- [Promegestone co-treated with Estradiol] results in increased expression of ZFP36L1 mRNA (PMID 19146866)
- [Estradiol co-treated with Norethindrone Acetate] results in increased expression of ZMAT2 mRNA (PMID 22217510)
- [Estradiol co-treated with Progesterone] results in decreased expression of ZMIZ2 mRNA (PMID 20660070)
- [Estradiol co-treated with Bucladesine co-treated with Medroxyprogesterone Acetate] results in increased expression of ZNF135 mRNA (PMID 20823114)
- [Estradiol co-treated with Progesterone] results in decreased expression of ZNF300 mRNA (PMID 20660070)
- [Estradiol co-treated with Tetrachlorodibenzodioxin] results in decreased expression of ZNF365 mRNA (PMID 19619570)
- [Progesterone co-treated with Estradiol] results in decreased expression of ZNF426 mRNA (PMID 17404688)
- [Progesterone co-treated with Estradiol] results in decreased expression of ZNF428 mRNA (PMID 17404688)
- [Progesterone co-treated with 8-Bromo Cyclic Adenosine Monophosphate co-treated with Estradiol] results in increased expression of ZNF486 mRNA (PMID 23275455)
- [Estradiol co-treated with Bucladesine co-treated with Medroxyprogesterone Acetate] results in increased expression of ZNF530 mRNA (PMID 20823114)
- [Progesterone co-treated with Estradiol] affects the expression of ZNF652 mRNA (PMID 17404688)
- [Estradiol co-treated with Progesterone] results in decreased expression of ZNF711 mRNA (PMID 20660070)
- [Estradiol co-treated with Tetrachlorodibenzodioxin] results in decreased expression of ZNF750 mRNA (PMID 19619570)
- [Estradiol co-treated with Bucladesine co-treated with Medroxyprogesterone Acetate] results in increased expression of ZSCAN10 mRNA (PMID 20823114)
- [Estradiol co-treated with Bucladesine co-treated with Medroxyprogesterone Acetate] results in increased expression of ZSCAN20 mRNA (PMID 20823114)
- [Estradiol co-treated with Norethindrone Acetate] results in decreased expression of ZYG11B mRNA (PMID 22217510)

Effects on cell and tissue processes:
- Estradiol inhibits the reaction [[bisphenol A affects actin cytoskeleton organization] which results in decreased filamentous actin], in Osteoblasts, Cell Line (PMID 32963737)
- [[[Tamoxifen results in increased negative regulation of response to drug] which results in decreased susceptibility to Tamoxifen] which affects the susceptibility to broussoflavonol B] inhibits the reaction [[[[Tamoxifen results in increased negative regulation of response to drug] which results in decreased susceptibility to Tamoxifen] which affects the susceptibility to Estradiol] which results in increased activation of protein kinase B activity], in MCF-7 Cells (PMID 34821461)
- [[[Tamoxifen results in increased negative regulation of response to drug] which results in decreased susceptibility to Tamoxifen] which affects the susceptibility to Estradiol] which results in increased activation of protein kinase B activity, in MCF-7 Cells (PMID 34821461)
- [[[Tamoxifen results in increased negative regulation of response to drug] which results in decreased susceptibility to Tamoxifen] which affects the susceptibility to G36 compound] inhibits the reaction [[[[Tamoxifen results in increased negative regulation of response to drug] which results in decreased susceptibility to Tamoxifen] which affects the susceptibility to Estradiol] which results in increased activation of protein kinase B activity], in MCF-7 Cells (PMID 34821461)
- [alterperylenol co-treated with Estradiol] results in decreased alkaline phosphatase activity, in Uterus, Cell Line, Tumor (PMID 39358629)
- [altertoxin I co-treated with Estradiol] results in decreased alkaline phosphatase activity, in Uterus, Cell Line, Tumor (PMID 39358629)
- Estradiol results in increased alkaline phosphatase activity, in Endometrium, Cell Line, Tumor, Intracellular Space (PMID 31733320)
- Estradiol results in increased alkaline phosphatase activity, in Endometrium, Cell Line, Tumor (PMID 35986755)
- Fulvestrant inhibits the reaction [Estradiol results in increased alkaline phosphatase activity], in Endometrium, Cell Line, Tumor, Intracellular Space (PMID 31733320)
- [ESR1 protein co-treated with Estradiol] results in increased apoptotic process, in Hepatocytes, Cell Line, Tumor (PMID 23733894)
- Estradiol affects the reaction [[Ospemifene affects apoptotic process] which affects the expression of CASP3 protein], in Breast, Cells, Cultured (PMID 27163517)
- Estradiol analog results in increased apoptotic process, in MCF-7 Cells (PMID 36460128)
- [Estradiol co-treated with bisphenol A] results in decreased apoptotic process, in MCF-7 Cells (PMID 24156707)
- [Estradiol co-treated with sulforaphane] results in increased apoptotic process, in MCF-7 Cells (PMID 30684530)
- Estradiol inhibits the reaction [amyloid beta-protein (1-42) results in increased apoptotic process], in Neurons, Cell Line, Tumor (PMID 34318539)
- Estradiol inhibits the reaction [APP protein results in increased apoptotic process], in Neurons, Cell Line, Tumor (PMID 34318539)
- Estradiol inhibits the reaction [Benzo(a)pyrene results in increased apoptotic process], in Hep G2 Cells (PMID 24954032)
- Estradiol inhibits the reaction [Hydrogen Peroxide results in increased apoptotic process], in MCF-7 Cells (PMID 25280774)
- Estradiol inhibits the reaction [Hydrogen Peroxide results in increased apoptotic process], in Granulosa Cells, Cell Line, Tumor (PMID 36567042)
- Estradiol inhibits the reaction [Tamoxifen results in increased apoptotic process], in Ovary, Epithelial Cells, Tumor Cells, Cultured (PMID 11356682)
- Estradiol promotes the reaction [FASLG protein results in decreased apoptotic process], in Th2 Cells, Cells, Cultured (PMID 10455518)
- Estradiol results in decreased apoptotic process, in Ovary, Epithelial Cells, Tumor Cells, Cultured (PMID 11356682)
- Estradiol results in decreased apoptotic process, in Hep G2 Cells (PMID 26397976)
- Estradiol results in decreased apoptotic process, in Ovary, Cell Line, Tumor (PMID 32844545)
- Estradiol results in decreased apoptotic process, in Breast, Cells, Cultured (PMID 27163517)
- [Estradiol results in decreased apoptotic process] which results in decreased expression of CASP3 protein, in Breast, Cells, Cultured (PMID 27163517)
- Estradiol results in increased apoptotic process, in Aorta, Muscle, Smooth, Vascular, Cells, Cultured (PMID 12967334)
- [Fulvestrant co-treated with Estradiol] results in decreased apoptotic process, in Hep G2 Cells (PMID 26397976)
- Fulvestrant inhibits the reaction [Estradiol results in increased apoptotic process], in Aorta, Muscle, Smooth, Vascular, Cells, Cultured (PMID 12967334)
- Okadaic Acid inhibits the reaction [Estradiol inhibits the reaction [Benzo(a)pyrene results in increased apoptotic process]], in Hep G2 Cells (PMID 24954032)
